EC 2.4.1.358: acylphloroglucinol glucosyltransferase

Other names: UGT71K3
Class: Transferases (EC 2.-.-.-) > Glycosyltransferases (EC 2.4.-.-) > Hexosyltransferases (EC 2.4.1.-)
Reaction catalysed:
- a 2-acylphloroglucinol + UDP-alpha-D-glucose = a 2-acylphloroglucinol 1-O-beta-D-glucoside + UDP
Rhea reactions: a 2-acylphloroglucinol + UDP-alpha-D-glucose = a 2-acylphloroglucinol 1-O-beta-D-glucoside + UDP (RHEA:56072)
Comments:
- Isolated from strawberries (Fragaria X ananassa).
- Acts best on phloroisovalerophenone and phlorobutyrophenone but will also glycosylate many other phenolic compounds.
- A minor product of the reaction is the 5-O-beta-D-glucoside.

Swiss-Prot proteins (1 in 1 organisms):
- Fragaria ananassa (Strawberry) (Fragaria chiloensis x Fragaria virginiana): UGT71K3 (P0DO49)
